MNXR112698: R09263

Reaction: 7,9,12-Decaketide intermediate 1 (MNXM10404) + NADPH (MNXM738702) = 7,9,12-Decaketide intermediate 2 (MNXM10405) + NADP(+) (MNXM5)
Not balanced or not checked.
Compounds:
- 7,9,12-Decaketide intermediate 1 (MNXM10404; chebi:81676), C20H21O10S*, charge 0, SMILES [*]SC(=O)CC(=O)CC(=O)CC1(O)CC(=O)CC(=O)C1C(=O)CC(=O)CC(=O)CC(C)=O
- NADPH (MNXM738702; chebi:57783), C21H26N7O17P3, charge -4, SMILES NC(=O)C1=CN([C@@H]2O[C@H](COP(=O)([O-])OP(=O)([O-])OC[C@H]3O[C@@H](N4C=NC5=C4N=CN=C5N)[C@H](OP(=O)([O-])[O-])[C@@H]3O)[C@@H](O)[C@H]2O)C=CC1
- 7,9,12-Decaketide intermediate 2 (MNXM10405; chebi:81677), C20H23O10S*, charge 0, SMILES [*]SC(=O)CC(=O)CC(=O)CC1(O)CC(O)CC(=O)C1C(=O)CC(=O)CC(=O)CC(C)=O
- NADP(+) (MNXM5; chebi:58349), C21H25N7O17P3, charge -3, SMILES NC(=O)C1=CC=C[N+]([C@@H]2O[C@H](COP(=O)([O-])OP(=O)([O-])OC[C@H]3O[C@@H](N4C=NC5=C4N=CN=C5N)[C@H](OP(=O)([O-])[O-])[C@@H]3O)[C@@H](O)[C@H]2O)=C1
EC numbers: 1.1.1.-

The same reaction in each source database:
- KEGG R09263: 7,9,12-Decaketide intermediate 1 + NADPH + H+ <=> 7,9,12-Decaketide intermediate 2 + NADP+
- ModelSEED rxn16123 (R09263): NADPH + H+ + 7,9,12-Decaketide intermediate 1 = NADP + 7,9,12-Decaketide intermediate 2
